MNXR99970: (Gal)6 (Glc)1 (GlcNAc)3 (LFuc)2 (Cer)1 exchange

Reaction: (Gal)6 (Glc)1 (GlcNAc)3 (LFuc)2 (Cer)1 (MNXM1104819) [side 1] = (Gal)6 (Glc)1 (GlcNAc)3 (LFuc)2 (Cer)1 (MNXM1104819) [side 2]
Mass and charge balanced. Transport between compartments.

The same reaction in each source database:
- BiGG EX_galgalfucfucgalacglcgalacglcgal14acglcgalgluside_hs_e ((Gal)6 (Glc)1 (GlcNAc)3 (LFuc)2 (Cer)1 exchange): (Gal)6 (Glc)1 (GlcNAc)3 (LFuc)2 (Cer)1 [model boundary] = (Gal)6 (Glc)1 (GlcNAc)3 (LFuc)2 (Cer)1 [extracellular]
- BiGG GALGALFUCFUCGALACGLCGALACGLCGAL14ACGLCGALGLUSIDEte (Blood group intracellular transport): (Gal)6 (Glc)1 (GlcNAc)3 (LFuc)2 (Cer)1 [cytosol] = (Gal)6 (Glc)1 (GlcNAc)3 (LFuc)2 (Cer)1 [extracellular]
- BiGG GALGALFUCFUCGALACGLCGALACGLCGAL14ACGLCGALGLUSIDEtg (Blood group intracellular transport): (Gal)6 (Glc)1 (GlcNAc)3 (LFuc)2 (Cer)1 [cytosol] = (Gal)6 (Glc)1 (GlcNAc)3 (LFuc)2 (Cer)1 [Golgi]
